A KEGG ortholog group

## Functional classification
  KEGG Orthology (KO) > Not Included in Pathway or Brite > Unclassified: metabolism > Glycan metabolism

The ortholog described above: xyloglucan O-acetyltransferase
KEGG ortholog K23877
Symbol: AXY4, AXY4L

## Genes in model organisms
  Arabidopsis thaliana (thale cress): TBL27, TBL22
  Oryza sativa japonica (Japanese rice): 107275514, 107275776, 107275826, 107278043, 107278309, 112936118, 112938730, 4340592, 4340595, 4342858, 4346908, 9270078

## References
  Zhong R et al. Xyloglucan O-acetyltransferases from Arabidopsis thaliana and Populus trichocarpa catalyze acetylation of fucosylated galactose residues on xyloglucan side chains. Planta 248:1159-1171 (2018) PMID:30083810
